Organism: Escherichia coli K-12 MG1655
Location: Periplasm (Potential)
General function: Involved in transporter activity
Specific function: Probably part of the binding-protein-dependent transport system ycjNOP

## Gene Ontology
Function: transporter activity
Process: establishment of localization; transport

## References
PMID 9278503, PMID 16738553

Protein: Putative ABC transporter periplasmic-binding protein ycjN (ycjN, b1310, UniProt P76042)